Increase, Opening of voltage-dependent calcium channel
Key event 1526, AOP-Wiki

Level of organisation: Cellular
Upstream events: Increase, Cell membrane depolarization
Downstream events: Decrease, Cuticular chitin content

Part of:
- Sulfonylureareceptor binding leading to mortality (AOP 361, as key event)